ADCY5 (Homo sapiens): relations recorded in Comparative Toxicogenomics Database

ADCY5 is affected by 17beta-estradiol [PMID 19484750, 31614463, 32622090]; Aflatoxin B2 alpha [PMID 30157460]; Ca ++ [PMID 12065575]; N(alpha)-methyl-L-tryptophan [PMID 31054353]; O-methyleugenol [PMID 32234424]; acrylamide [PMID 32763439]; aflatoxin B1 [PMID 30157460]; all-trans-retinoic acid [PMID 23830798]; aristolochic acid A [PMID 33212167]; benzo[a]pyrene [PMID 21839799, 27901495, 30157460, 32234424]; benzo[e]pyrene [PMID 30157460]; bisphenol A [PMID 31601247]; cadmium dichloride [PMID 21457566]; fulvestrant [PMID 31601247]; magnesium atom [PMID 12065575]; methapyrilene [PMID 30157460]; silicon dioxide [PMID 25895662]; sodium arsenite [PMID 29301061, 32844245]; sunitinib [PMID 31533062]; valproic acid [PMID 29154799].